Acetyl-CoA biosynthesis in Nostoc sp. (strain PCC 7120 / SAG 25.82 / UTEX 2576)

Class: Metabolic intermediate biosynthesis

Sub-pathway: acetyl-CoA from acetate
Step 1 of 2: Acetate kinase, gene ackA (all2561), UniProt Q8YU00, EC 2.7.2.1
  acetate + ATP = acetyl phosphate + ADP [RHEA:11352]
  Cofactors: Mg(2+), Mn(2+)
  Location: Cytoplasm
  Function: Catalyzes the formation of acetyl phosphate from acetate and ATP. Can also catalyze the reverse reaction.
  Evidence for the pathway: by sequence model
